Organism: Homo sapiens

Ligands in cell-cell communication lists:
1. F7 (Coagulation factor VII): listed by NicheNet v2
2. F8 (Coagulation factor VIII): listed by NicheNet v2
3. SERPINC1 (Antithrombin-III): listed by NicheNet v2
4. TFPI (Tissue factor pathway inhibitor): listed by NicheNet v2

Receptor: F10
Protein name: Coagulation factor X